EEF1A1: innate immunity interactions
Curated in InnateDB. Organism: Homo sapiens.

- ADRB2 physically associates with EEF1A1 (physical association). coimmunoprecipitation, epithelial cell, embryonic kidney cell line, PMID 23798571
- ORMDL3 physically associates with EEF1A1 (physical association; ORMDL3 DNA). two hybrid, PMID 16169070
- TPT1 physically associates with EEF1A1 (physical association). anti bait coimmunoprecipitation, epithelial cell, cervical cancer cell line, PMID 14623968